Relations of Homo sapiens PBX2 in Comparative Toxicogenomics Database, through Pathway Commons
This database curates links between chemicals and genes. Its gene-to-gene pairs are inferred by rule, often only because both genes are linked to the same chemical, so the cited papers may not show a direct effect.

PBX2 has its expression controlled by NOG [PMID 27188386].
PBX2 is affected by (-)-epigallocatechin 3-gallate [PMID 22079256]; Arsenic [PMID 25304211]; Flavonoids analog [PMID 15465739]; N(alpha)-methyl-L-tryptophan [PMID 31054353]; all-trans-retinoic acid [PMID 16604517, 20488242, 33167477]; belinostat [PMID 27188386]; benzo[a]pyrene [PMID 27901495]; benzo[a]pyrene diol epoxide I [PMID 26238291]; caffeine [PMID 35688186]; carmustine [PMID 15980968]; cisplatin [PMID 21791302]; coumarin [PMID 35688186]; cyclosporin A [PMID 22147139]; diazinon [PMID 22964155]; dorsomorphin [PMID 27188386]; doxorubicin [PMID 29803840]; entinostat [PMID 27188386]; hydralazine [PMID 17183730]; methotrexate [PMID 24449571]; methyl methanesulfonate [PMID 23649840]; methylmercury chloride [PMID 23179753]; niclosamide [PMID 36318118]; ozone [PMID 35430440]; p-chloromercuribenzoic acid [PMID 26272509, 27188386]; panobinostat [PMID 21791302].
PBX2 is affected by paracetamol [PMID 22230336, 29067470, 32479839, 33387578]; polyphenol [PMID 15465739]; potassium chromate [PMID 22079256]; tert-butyl hydroperoxide [PMID 15336504]; valproic acid [PMID 17183730, 23179753, 24935251, 25979313, 26272509, 27188386 and 1 more].